Category: Amyotrophic Lateral Sclerosis, Sporadic
Organism: Homo sapiens
Source: DisGeNet, disease

Members (48):
BCL2L1, BSG, CALB2, CASP1, CD68, CD7, CLU, CNTF, CREBBP, CST3, CTSD, DBX1, DCTN1, FGF6, FMO1, FOS, GABRA1, GBX2, GDI1, GFAP, GRIA3, GSX2, HSF1, INA, JAK3, JUND, KIF3C, LAT, LDLR, NEFH, OTOG, PDGFA, PENK, PON1, PRPH, RXRA, SELPLG, SHC1, SIX2, SNAI1, SOD1, TIAM1, TLE3, TMSB4X, TNF, VIM, WNT7A, XIAP